Possible Homo sapiens genes, matched automatically to the figure's text: TBK1, IFI16, STIM1, TRIM32, TRIM56, TRAF3, TRAF6, TLR4, TLR9, TEK

Caption: Molecular mechanism of the cGAS-STING pathway. Bacteria and viruses, or some DAMPs, produce abnormal DNA that activates cGAS, producing cGAMP. cGAMP binds to STING transmembrane protein on the endoplasmic reticulum, a process inhibited by spongy cGAMP-STING-TBK1. After being activated by cGAMP, STING forms dimers and recruits TBK1 for ubiquitination. However, this ubiquitination is blocked by nitro-fatty acids, hERK2 and Mtp53. After activation, the connection of STING to STIM1 is cut off, and STING is transferred to the ERGIC together with TBK1, which in turn undergoes trans-autophosphorylation activation of TBK1, followed by tetramerization of STING to provide a phosphorylation site for IRF3 and subsequent phosphorylation of IRF3 by TBK1, producing IFN. Additionally, the NF-κB pathway is also activated by TBK1. Some inflammatory factors produced by these processes can lead to the production of senescence phenotype and the infiltration of inflammatory cells. cGAS cyclic GMP-AMP synthase, B/A DNA binding site B/A, C DNA binding site C, cGAMP 2′3′cyclic GMP–AMP, STING stimulator of interferon genes, TBK1 TANK-binding kinase 1, ULD ubiquitin-like domain, SDD scaffold/dimerization domain, KD kinase domain, IRF3 interferon regulatory factor 3, DAMPS damage-related molecular patterns, hERK2 human extracellular signal-regulated kinase 2, Mtp53 mutated p53, STIM1 stromal interaction molecule 1, ERGIC ER-Golgi intermediate compartment, TRAF TNF receptor associated factor, TLR toll-like receptor, NEMO NF-κB essential modulator, IFI16 interferon gamma induction 16, IL interleukin, IFN interferon
Paper: The cGAS-STING pathway: a therapeutic target in diabetes and its complications. Wenjie He, et al. Burns Trauma. 2024;12(NA). PMC10838060, F1
Pathway figure: Molecular mechanism of the cGAS-STING pathway
